# SDC2
Organism: Homo sapiens
Identifier: P34741
Protein name: Syndecan-2

Regulation collected from pathway and interaction resources:
- FGF2 (Fibroblast growth factor 2) activates SDC2 [CellTalkDB, Cui2007, EMBRACE, Fantom5, HPMR, HPRD, ICELLNET, Lit-BM-17, Ramilowski2015, STRING, Wang, connectomeDB2020, iTALK; PMID 1101561416982790, 11015614, 16982797, 8609172, 8621465, 17, 20382221]
- HRAS (GTPase HRas) activates SDC2 [CellTalkDB, EMBRACE, Fantom5, NCI-PID, STRING, Wang, iTALK; PMID 32196115, 15752734, 16997272]
- PRKCB (Protein kinase C beta type) activates SDC2 [HPRD, HPRD-phos, NetworKIN, PhosphoPoint, PhosphoSite, SIGNOR, Wang, iPTMnet, phosphoELM; PMID 19901323, 9244383, 17570479]
- APOE (Apolipoprotein E) acts on SDC2 [AlzPathway, CellTalkDB; PMID 9869645, 15583000]
- CASK (Peripheral plasma membrane protein CASK) acts on SDC2 [BioGRID, DOMINO, HPRD, LMPID, Lit-BM-17, PDZBase, PhosphoPoint, SPIKE; PMID 9660868, 12676536]
- EPHB2 (Ephrin type-B receptor 2) activates SDC2 [HPRD, NCI-PID, PhosphoPoint, REACH, Wang; PMID 11580899, 16198615]
- FN1 (Fibronectin) activates SDC2 [CellTalkDB, EMBRACE, Fantom5, HPMR, HPRD, KEGG, Ramilowski2015, STRING, Wang, connectomeDB2020, iTALK; PMID 1077281610772810, 10772816]
- KNG1 (Kininogen-1) acts on SDC2 [Baccin2019, CellTalkDB, Fantom5, STRING, iTALK; PMID 10843988, 32196115]
- PRKCA (Protein kinase C alpha type) activates SDC2 [HPRD, HPRD-phos, PhosphoPoint, PhosphoSite, SIGNOR, Wang, iPTMnet, phosphoELM; PMID 19901323, 9244383]
- PRKCG (Protein kinase C gamma type) acts on SDC2 [HPRD, HPRD-phos, PhosphoPoint, PhosphoSite, SIGNOR, iPTMnet, phosphoELM; PMID 19901323, 9244383]
- PTN (Pleiotrophin) acts on SDC2 [CellChatDB, Cellinker; PMID 25620911, 28356350]
- ANGPTL4 (Angiopoietin-related protein 4) acts on SDC2 [CellChatDB, Cellinker; PMID 29017031]
- ANOS1 (Anosmin-1) acts on SDC2 [CellTalkDB, Cellinker, Fantom5, HPRD, Ramilowski2015, STRING, connectomeDB2020, iTALK; PMID 8832397]
- APOC3 (Apolipoprotein C-III) acts on SDC2 [CellTalkDB, Fantom5, STRING, iTALK; PMID 27400128]
- CSF2 (Granulocyte-macrophage colony-stimulating factor) acts on SDC2 [CellTalkDB, Cellinker, Fantom5, HPRD, InnateDB, Ramilowski2015, STRING, Wang, connectomeDB2020, iTALK; PMID 10734053]
- CXCL8 (Interleukin-8) acts on SDC2 [CellTalkDB, Cellinker, Fantom5, ICELLNET, Ramilowski2015, STRING, connectomeDB2020, iTALK; PMID 14527339]
- HGF (Hepatocyte growth factor) acts on SDC2 [CellTalkDB, Cellinker, EMBRACE, Fantom5, HPRD, Ramilowski2015, connectomeDB2020, iTALK; PMID 8157651]
- LAMA1 (Laminin subunit alpha-1) acts on SDC2 [CellTalkDB, EMBRACE, Fantom5, STRING, iTALK; PMID 32196115]
- LAMA3 (Laminin subunit alpha-3) acts on SDC2 [CellTalkDB, Cellinker, Fantom5, HPRD, Ramilowski2015, connectomeDB2020, iTALK; PMID 11373281]
- MDK (Midkine) acts on SDC2 [CellChatDB, Cellinker; PMID 28356350]
- MMP2 (72 kDa type IV collagenase) acts on SDC2 [CellTalkDB, Cellinker, EMBRACE, Fantom5, Ramilowski2015, connectomeDB2020, iTALK, talklr; PMID 17623663]
- PF4 (Platelet factor 4) acts on SDC2 [CellTalkDB, Cellinker, EMBRACE, Fantom5, HPRD, Ramilowski2015, connectomeDB2020, iTALK; PMID 7524669]
- PF4V1 (Platelet factor 4 variant) acts on SDC2 [EMBRACE, Ramilowski2015; PMID 7524669]
- SERPINC1 (Antithrombin-III) acts on SDC2 [CellTalkDB, Cellinker, EMBRACE, Fantom5, HPRD, Ramilowski2015, connectomeDB2020, iTALK; PMID 1315572]
- SRC (Proto-oncogene tyrosine-protein kinase Src) inhibits SDC2 [PhosphoSite, Wang, iPTMnet; PMID 16997272]
- TGFB1 (Transforming growth factor beta-1 proprotein) acts on SDC2 [CancerCellMap, CellTalkDB, Cellinker, Cui2007, EMBRACE, Fantom5, HPRD, NetPath, Ramilowski2015, STRING, Wang, connectomeDB2020, iTALK; PMID 14976204]
- TNFSF13 (Tumor necrosis factor ligand superfamily member 13) acts on SDC2 [CellTalkDB, Cellinker, Fantom5, HPRD, ICELLNET, Ramilowski2015, connectomeDB2020, iTALK; PMID 15846369]
- Signalling regulators without a cited paper, each activates SDC2: COL11A1, COL11A2, COL1A1, COL1A2, COL2A1, COL3A1, COL4A1, COL4A2, COL4A4, COL4A6, COL5A1, COL5A2, COL5A3, COL6A1, COL6A2, COL6A3, COL6A6, COMP, FYN, PRKCQ, PRKCZ, PRKD1, RHOA, THBS1, THBS2, THBS3, THBS4, TNC, TNN, TNR, TNXB [Wang]; PRG4, SEPTIN9 [KEGG]; PRKCE [HPRD, PhosphoSite, Wang, phosphoELM]
- Signalling regulators without a cited paper, each inhibits SDC2: MAPK1, MAPK3 [Wang]
- Signalling regulators without a cited paper, each acts on SDC2: PRKCD [HPRD, PhosphoSite, Wang, phosphoELM]
- AR (Androgen receptor) regulates transcription of SDC2 [HTRIdb; PMID 20610535]
- CTNNB1 (Catenin beta-1) represses transcription of SDC2 [TFactS; PMID 15473860]
- FOXO3 (Forkhead box protein O3) induces transcription of SDC2 [ExTRI, NTNU.Curated; PMID 22550000]
- HIF1A (Hypoxia-inducible factor 1-alpha) regulates transcription of SDC2 [HTRIdb; PMID 19828020]
- RUNX2 (Runt-related transcription factor 2) induces transcription of SDC2 [ExTRI, NTNU.Curated; PMID 19259985]
- Phosphorylation at Tyr179 by SRC [PhosphoSite]
- Phosphorylation at Ser187 by PRKCB [HPRD, KEA, PhosphoSite, SIGNOR, phosphoELM; PMID 19901323, 9244383]; PRKCG [HPRD, KEA, PhosphoSite, SIGNOR, phosphoELM; PMID 19901323, 9244383]; PRKCA [HPRD, KEA, PhosphoSite, SIGNOR, phosphoELM; PMID 19901323, 9244383]; PRKCD [HPRD, PhosphoSite, phosphoELM]; PRKCE [HPRD, PhosphoSite, phosphoELM]
- Phosphorylation at Ser188 by PRKCB [HPRD, KEA, PhosphoSite, SIGNOR, phosphoELM; PMID 19901323, 9244383, 17570479]; PRKCG [HPRD, KEA, PhosphoSite, SIGNOR, phosphoELM; PMID 19901323, 9244383]; PRKCA [HPRD, KEA, PhosphoSite, SIGNOR, phosphoELM; PMID 19901323, 9244383]; PRKCD [HPRD, PhosphoSite, phosphoELM]; PRKCE [HPRD, PhosphoSite, phosphoELM]
- Binding partners, no direction known: NF1 [HPRD, SPIKE, Wang; PMID 11356864, 17145710]; SDC2 [BioGRID, DIP, HINT, IntAct, Lit-BM-17, NetPath; PMID 9244383, 18093920, 21988832, 14976204]; SDC4 [DIP, IntAct; PMID 18093920]; SDCBP [BioGRID, HINT, HPRD, LMPID, Wang; PMID 9391086, 18256285, 22660413]; TGFBR3 [CancerCellMap, Cui2007, HPRD, NetPath, Wang; PMID 14976204]

Intercellular roles and location: adhesion, cell adhesion, cell surface, cell surface ligand, extracellular, intracellular, ligand, ligand regulator, matrix adhesion, plasma membrane, plasma membrane transmembrane, receptor, receptor regulator, transmembrane, transmembrane predicted
NetPath pathways: Hedgehog; Transforming growth factor beta (TGF-beta) receptor